tetrahydrofolate biosynthesis

Organism: Saccharomyces cerevisiae S288C
Source: YeastPathways SGD 22.5

Steps:
1. 4-aminobenzoate + (7,8-dihydropterin-6-yl)methyl diphosphate => 7,8-dihydropteroate + diphosphate (EC 2.5.1.15; H2PTEROATESYNTH-RXN)
   enzyme: dihydro-6-hydroxymethylpterin pyrophosphokinase, encoded by FOL1 (YNL256W)
2. L-glutamate + 7,8-dihydropteroate + ATP => H+ + 7,8-dihydrofolate monoglutamate + phosphate + ADP (EC 6.3.2.12; DIHYDROFOLATESYNTH-RXN)
   enzyme: dihydrofolate synthase, encoded by FOL3 (YMR113W)
3. a 7,8-dihydrofolate + NADPH + H+ => a tetrahydrofolate + NADP+ (EC 1.5.1.3; DIHYDROFOLATEREDUCT-RXN)
   enzyme: dihydrofolate reductase, encoded by DFR1 (YOR236W)

Genes (3): FOL1, FOL3, DFR1

Identifier: PWY-6614
Synonyms: folic acid biosynthesis; folate biosynthesis; THF biosynthesis
Pathway class: Folate Biosynthesis
Linked pathways: 4-aminobenzoate -> 4-aminobenzoate biosynthesis; (7,8-dihydropterin-6-yl)methyl diphosphate -> 6-hydroxymethyl-dihydropterin diphosphate biosynthesis I; tetrahydropteroyl mono-L-glutamate -> folate transformations I
